Reaction: 1-20:5(5Z,8Z,11Z,14Z,17Z)-2-lysophosphatidylethanolamine (MNXM1091657) + (9Z,12Z)-octadecadienoyl-CoA (MNXM735506) = Phosphatidylethanolamine(20:5(5Z,8Z,11Z,14Z,17Z)/18:2(9Z,12Z)) (MNXM1093904) + CoA (MNXM727276)
Not balanced or not checked.
Compounds:
- 1-20:5(5Z,8Z,11Z,14Z,17Z)-2-lysophosphatidylethanolamine (MNXM1091657; biggM:1agpe205)
- (9Z,12Z)-octadecadienoyl-CoA (MNXM735506; chebi:57383), C39H62N7O17P3S, charge -4, SMILES CCCCC/C=C\C/C=C\CCCCCCCC(=O)SCCNC(=O)CCNC(=O)[C@H](O)C(C)(C)COP(=O)([O-])OP(=O)([O-])OC[C@H]1O[C@@H](N2C=NC3=C2N=CN=C3N)[C@H](O)[C@@H]1OP(=O)([O-])[O-]
- Phosphatidylethanolamine(20:5(5Z,8Z,11Z,14Z,17Z)/18:2(9Z,12Z)) (MNXM1093904; biggM:pe205n3182n6)
- CoA (MNXM727276; chebi:57287), C21H32N7O16P3S, charge -4, SMILES CC(C)(COP(=O)([O-])OP(=O)([O-])OC[C@H]1O[C@@H](N2C=NC3=C2N=CN=C3N)[C@H](O)[C@@H]1OP(=O)([O-])[O-])[C@@H](O)C(=O)NCCC(=O)NCCS

The same reaction in each source database:
- BiGG: Coenzyme A + Phosphatidylethanolamine(20:5(5Z,8Z,11Z,14Z,17Z)/18:2(9Z,12Z)) = Linoleic coenzyme A + 1-20:5(5Z,8Z,11Z,14Z,17Z)-2-lysophosphatidylethanolamine

Names: 2-lysophosphatidylethanolamine O-acyl transferase (20:5(5Z,8Z,11Z,14Z,17Z)/18:2(9Z,12Z))

Source identifiers: BiGG LPEAT_EPA_LNA_sn2_c
MetaNetX MNXR159366
